Air Pollutants (part 63 of 72)
Homo sapiens, Comparative Toxicogenomics Database, MeSH D000393

- [Air Pollutants results in increased abundance of [Benzo(a)pyrene co-treated with ceric oxide]] which results in increased expression of TP53 protein (PMID 36982514)
- [Air Pollutants results in increased abundance of Benzo(a)pyrene] which results in increased expression of TP53 mRNA (PMID 36982514)
- [Air Pollutants results in increased abundance of Benzo(a)pyrene] which results in increased expression of TP53 protein (PMID 36982514)
- [Air Pollutants results in increased abundance of Benzo(a)pyrene] which results in increased phosphorylation of TP53 protein (PMID 36982514)
- [Air Pollutants results in increased abundance of ceric oxide] which results in increased expression of TP53 protein (PMID 36982514)
- [[Air Pollutants results in increased abundance of Particulate Matter] which co-treated with Calcimycin] affects the expression of TP53 mRNA (PMID 26419736)
- [Air Pollutants results in increased abundance of Particulate Matter] which results in increased expression of TP53 mRNA (PMID 35594815, 36442402, 37586242)
- [Air Pollutants results in increased abundance of Particulate Matter] which results in increased methylation of TP53 promoter (PMID 29615218)
- pifithrin inhibits the reaction [[Air Pollutants results in increased abundance of Benzo(a)pyrene] which results in increased expression of TP53 mRNA] (PMID 36982514)
- [Air Pollutants results in increased abundance of Particulate Matter] which results in decreased expression of TP53AIP1 mRNA (PMID 38200189)
- [Smoke results in increased abundance of Air Pollutants] which results in increased expression of TP53AIP1 mRNA (PMID 38245732)
- [Air Pollutants results in increased abundance of [Acrolein co-treated with methacrylaldehyde co-treated with alpha-pinene co-treated with Ozone]] which results in decreased expression of TP53BP1 mRNA (PMID 32699268)
- [Air Pollutants results in increased abundance of Ozone] which affects the expression of TP53I11 mRNA (PMID 35430440)
- [Air Pollutants results in increased abundance of Particulate Matter analog] which results in decreased expression of TP53I11 mRNA (PMID 38156290)
- [Air Pollutants results in increased abundance of Particulate Matter] which results in decreased expression of TP53I11 mRNA (PMID 38156290)
- [Air Pollutants results in increased abundance of Particulate Matter] which results in increased expression of TP53INP1 mRNA (PMID 38156290)
- [Air Pollutants results in increased abundance of Ozone] which affects the expression of TP53INP2 mRNA (PMID 35430440)
- [Air Pollutants results in increased abundance of Particulate Matter analog] which results in decreased expression of TP53INP2 mRNA (PMID 38156290)
- [Air Pollutants results in increased abundance of Ozone] which affects the expression of TP53RK mRNA (PMID 35430440)
- [Air Pollutants results in increased abundance of Particulate Matter] which results in decreased expression of TP53TG1 mRNA (PMID 38156290)
- [Air Pollutants results in increased abundance of Particulate Matter analog] which results in decreased expression of TP63 mRNA (PMID 38156290)
- [Air Pollutants results in increased abundance of Particulate Matter] which results in decreased expression of TP63 mRNA (PMID 38156290)
- TP63 gene SNP affects the susceptibility to [[Coal results in increased abundance of Smoke] which results in increased abundance of Air Pollutants] (PMID 25566987)
- [Air Pollutants results in increased abundance of Particulate Matter] which results in decreased expression of TPBG mRNA (PMID 37586242)
- [Air Pollutants results in increased abundance of Ozone] which affects the expression of TPCN2 mRNA (PMID 35430440)
- [Air Pollutants results in increased abundance of Ozone] which affects the expression of TPD52L2 mRNA (PMID 35430440)
- [Air Pollutants results in increased abundance of [Acrolein co-treated with methacrylaldehyde co-treated with alpha-pinene co-treated with Ozone]] which results in increased oxidation of TPI1 mRNA (PMID 32699268)
- [Air Pollutants results in increased abundance of [Acrolein co-treated with methacrylaldehyde co-treated with alpha-pinene co-treated with Ozone]] which results in increased oxidation of TPM1 mRNA (PMID 32699268)
- [Air Pollutants results in increased abundance of Particulate Matter analog] which results in decreased expression of TPM1 mRNA (PMID 38156290)
- [Air Pollutants results in increased abundance of Particulate Matter] which results in decreased expression of TPM1 mRNA (PMID 38156290)
- [Smoke results in increased abundance of Air Pollutants] which results in decreased expression of TPM1 mRNA (PMID 38245732)
- [Air Pollutants results in increased abundance of Particulate Matter] which results in decreased expression of TPM2 mRNA (PMID 38156290)
- [Air Pollutants results in increased abundance of [Acrolein co-treated with methacrylaldehyde co-treated with alpha-pinene co-treated with Ozone]] which results in increased oxidation of TPM3 mRNA (PMID 32699268)
- [Air Pollutants results in increased abundance of [Acrolein co-treated with methacrylaldehyde co-treated with alpha-pinene co-treated with Ozone]] which results in increased oxidation of TPM4 mRNA (PMID 32699268)
- [Air Pollutants results in increased abundance of Nitrogen Dioxide] which results in decreased methylation of TPO gene (PMID 27448387)
- [Air Pollutants results in increased abundance of Nitrogen Dioxide] which results in increased expression of TPO mRNA (PMID 27448387)
- [Air Pollutants results in increased abundance of Ozone] which affects the expression of TPP1 mRNA (PMID 35430440)
- [Smoke results in increased abundance of Air Pollutants] which results in increased expression of TPP1 mRNA (PMID 38245732)
- [Air Pollutants results in increased abundance of Particulate Matter] which results in increased expression of TPPP3 mRNA (PMID 37586242)
- [Smoke results in increased abundance of Air Pollutants] which results in increased expression of TPPP3 mRNA (PMID 38245732)
- [Air Pollutants results in increased abundance of [Acrolein co-treated with methacrylaldehyde co-treated with alpha-pinene co-treated with Ozone]] which results in decreased expression of TPRA1 mRNA (PMID 32699268)
- [Air Pollutants results in increased abundance of Particulate Matter] which results in decreased expression of TPRG1L mRNA (PMID 37586242)
- [Air Pollutants results in increased abundance of [Acrolein co-treated with methacrylaldehyde co-treated with alpha-pinene co-treated with Ozone]] which results in increased oxidation of TPRKB mRNA (PMID 32699268)
- [Air Pollutants results in increased abundance of Particulate Matter] which results in decreased expression of TPRKB mRNA (PMID 37586242)
- [Air Pollutants results in increased abundance of Particulate Matter] which results in increased expression of TPSD1 mRNA (PMID 37586242)
- [[Coal results in increased abundance of Smoke] which results in increased abundance of Air Pollutants] which results in increased expression of TPSD1 mRNA (PMID 26468118)
- [Air Pollutants results in increased abundance of Particulate Matter] which results in decreased expression of TPST1 mRNA (PMID 37586242)
- [Air Pollutants results in increased abundance of [Acrolein co-treated with methacrylaldehyde co-treated with alpha-pinene co-treated with Ozone]] which results in increased expression of TPT1 mRNA (PMID 32699268)
- [Smoke results in increased abundance of Air Pollutants] which results in decreased expression of TPT1 mRNA (PMID 38245732)
- [Air Pollutants results in increased abundance of Particulate Matter] which results in decreased expression of TPX2 mRNA (PMID 38156290)
- [Air Pollutants results in increased abundance of [Acrolein co-treated with methacrylaldehyde co-treated with alpha-pinene co-treated with Ozone]] which results in decreased expression of TRA2B mRNA (PMID 32699268)
- [Air Pollutants results in increased abundance of Ozone] which affects the expression of TRABD mRNA (PMID 35430440)
- [Air Pollutants results in increased abundance of Ozone] which affects the expression of TRADD mRNA (PMID 35430440)
- [Air Pollutants results in increased abundance of Ozone] which affects the expression of TRAF1 mRNA (PMID 35430440)
- [Air Pollutants results in increased abundance of Particulate Matter] which results in increased expression of TRAF1 mRNA (PMID 37586242, 38156290)
- [Air Pollutants results in increased abundance of [Acrolein co-treated with methacrylaldehyde co-treated with alpha-pinene co-treated with Ozone]] which results in increased oxidation of TRAF3 mRNA (PMID 32699268)
- [Smoke results in increased abundance of Air Pollutants] which results in increased expression of TRAF3IP1 mRNA (PMID 38245732)
- [Air Pollutants results in increased abundance of [Acrolein co-treated with methacrylaldehyde co-treated with alpha-pinene co-treated with Ozone]] which results in increased oxidation of TRAF3IP2 mRNA (PMID 32699268)
- [Air Pollutants results in increased abundance of Particulate Matter] which results in increased expression of TRAF3IP2-AS1 mRNA (PMID 38156290)
- [Air Pollutants results in increased abundance of Particulate Matter] which results in increased expression of TRAF5 mRNA (PMID 38156290)
- [Air Pollutants results in increased abundance of Particulate Matter] which results in increased expression of TRAF6 protein (PMID 35795853)
- salvianolic acid B inhibits the reaction [[Air Pollutants results in increased abundance of Particulate Matter] which results in increased expression of TRAF6 protein] (PMID 35795853)
- ST2825 inhibits the reaction [[Air Pollutants results in increased abundance of Particulate Matter] which results in increased expression of TRAF6 protein] (PMID 35795853)
- [Air Pollutants results in increased abundance of Ozone] which affects the expression of TRAF7 mRNA (PMID 35430440)
- [Air Pollutants results in increased abundance of Particulate Matter] which results in decreased expression of TRAK2 mRNA (PMID 37586242)
- [Air Pollutants results in increased abundance of [Acrolein co-treated with methacrylaldehyde co-treated with alpha-pinene co-treated with Ozone]] which results in increased oxidation of TRAM1 mRNA (PMID 32699268)
- [Air Pollutants results in increased abundance of Particulate Matter] which results in decreased expression of TRAM1 mRNA (PMID 37586242)
- [Air Pollutants results in increased abundance of Particulate Matter] which results in decreased expression of TRAM1L1 mRNA (PMID 37586242, 38156290)
- [Air Pollutants results in increased abundance of Ozone] which affects the expression of TRAM2 mRNA (PMID 35430440)
- [Air Pollutants results in increased abundance of Particulate Matter] which results in decreased expression of TRAM2 mRNA (PMID 38156290)
- [Air Pollutants results in increased abundance of [Acrolein co-treated with methacrylaldehyde co-treated with alpha-pinene co-treated with Ozone]] which affects the expression of and affects the oxidation of TRANK1 mRNA (PMID 32699268)
- [Air Pollutants results in increased abundance of [Acrolein co-treated with methacrylaldehyde co-treated with alpha-pinene co-treated with Ozone]] which results in decreased expression of and results in increased oxidation of TRAP1 mRNA (PMID 32699268)
- [Air Pollutants results in increased abundance of Particulate Matter] which results in decreased expression of TRAPPC1 mRNA (PMID 38156290)
- [Air Pollutants results in increased abundance of Ozone] which affects the expression of TRAPPC10 mRNA (PMID 35430440)
- [Air Pollutants results in increased abundance of [Acrolein co-treated with methacrylaldehyde co-treated with alpha-pinene co-treated with Ozone]] which results in increased oxidation of TRAPPC11 mRNA (PMID 32699268)
- [Air Pollutants results in increased abundance of Particulate Matter] which results in decreased expression of TRAPPC11 mRNA (PMID 37586242)
- [Air Pollutants results in increased abundance of Ozone] which affects the expression of TRAPPC12 mRNA (PMID 35430440)
- [Air Pollutants results in increased abundance of Particulate Matter] which results in decreased expression of TRAPPC13 mRNA (PMID 37586242)
- [Air Pollutants results in increased abundance of Particulate Matter] which results in decreased expression of TRAPPC3 mRNA (PMID 37586242)
- [Air Pollutants results in increased abundance of Particulate Matter] which results in decreased expression of TRAPPC6B mRNA (PMID 37586242)
- [Air Pollutants results in increased abundance of Particulate Matter] which results in increased expression of TRAPPC6B mRNA (PMID 38156290)
- [Smoke results in increased abundance of Air Pollutants] which results in decreased expression of TRAPPC6B mRNA (PMID 38245732)
- [Air Pollutants results in increased abundance of Particulate Matter] which results in decreased expression of TRAPPC8 mRNA (PMID 37586242)
- [Air Pollutants results in increased abundance of Ozone] which affects the expression of TRAPPC9 mRNA (PMID 35430440)
- [Air Pollutants results in increased abundance of Particulate Matter] which results in decreased expression of TRAV12-3 mRNA (PMID 38200189)
- [Air Pollutants results in increased abundance of Particulate Matter] which results in decreased expression of TRDMT1 mRNA (PMID 38156290)
- [Air Pollutants results in increased abundance of Particulate Matter] which results in decreased expression of TRE-CTC1-1 mRNA (PMID 38200189)
- [Air Pollutants results in increased abundance of Ozone] which affects the expression of TREM1 mRNA (PMID 35430440)
- [Air Pollutants results in increased abundance of Particulate Matter] which results in decreased expression of TREML1 mRNA (PMID 38200189)
- [Air Pollutants results in increased abundance of Particulate Matter] which results in increased expression of TREML1 mRNA (PMID 37586242)
- [Air Pollutants results in increased abundance of Particulate Matter analog] which results in decreased expression of TRERF1 mRNA (PMID 38156290)
- [Air Pollutants results in increased abundance of Particulate Matter] which results in decreased expression of TRERF1 mRNA (PMID 38156290)
- [Air Pollutants results in increased abundance of Particulate Matter] which results in decreased expression of TRHDE mRNA (PMID 37586242)
- [Air Pollutants results in increased abundance of Particulate Matter] which results in decreased expression of TRIAP1 mRNA (PMID 37586242)
- [Air Pollutants results in increased abundance of [Acrolein co-treated with methacrylaldehyde co-treated with alpha-pinene co-treated with Ozone]] which results in decreased expression of TRIB1 mRNA (PMID 32699268)
- [Air Pollutants results in increased abundance of Particulate Matter] which results in increased expression of TRIB1 mRNA (PMID 37586242)
- [Air Pollutants results in increased abundance of Particulate Matter analog] which results in decreased expression of TRIB2 mRNA (PMID 38156290)
- [Air Pollutants results in increased abundance of Particulate Matter] which results in decreased expression of TRIB2 mRNA (PMID 38156290)
- [Air Pollutants results in increased abundance of Particulate Matter analog] which results in increased expression of TRIB3 mRNA (PMID 38156290)
- [Air Pollutants results in increased abundance of Particulate Matter] which results in increased expression of TRIB3 mRNA (PMID 38156290)
- [Air Pollutants results in increased abundance of Particulate Matter] which results in decreased expression of TRIDDENT mRNA (PMID 38156290)
- [Air Pollutants results in increased abundance of [Acrolein co-treated with methacrylaldehyde co-treated with alpha-pinene co-treated with Ozone]] which results in decreased expression of TRIM11 mRNA (PMID 32699268)
- [Smoke results in increased abundance of Air Pollutants] which results in increased expression of TRIM11 mRNA (PMID 38245732)
- [[Coal results in increased abundance of Smoke] which results in increased abundance of Air Pollutants] which results in decreased expression of TRIM13 mRNA (PMID 26468118)
- [[Coal results in increased abundance of Smoke] which results in increased abundance of Air Pollutants] which results in decreased expression of TRIM14 mRNA (PMID 26468118)
- [Air Pollutants results in increased abundance of Nitrogen Oxides] which results in decreased methylation of TRIM15 5' UTR (PMID 28843141)
- [Air Pollutants results in increased abundance of Particulate Matter] which results in increased expression of TRIM16 mRNA (PMID 38156290)
- [Air Pollutants results in increased abundance of Particulate Matter] which results in increased expression of TRIM17 mRNA (PMID 37586242)
- [Air Pollutants results in increased abundance of Particulate Matter] which results in increased expression of TRIM2 mRNA (PMID 38156290)
- [Air Pollutants results in increased abundance of Particulate Matter] which results in decreased expression of TRIM22 mRNA (PMID 37586242)
- [Smoke results in increased abundance of Air Pollutants] which results in decreased expression of TRIM22 mRNA (PMID 38245732)
- [Smoke results in increased abundance of Air Pollutants] which results in increased expression of TRIM24 mRNA (PMID 38245732)
- [Air Pollutants results in increased abundance of [Acrolein co-treated with methacrylaldehyde co-treated with alpha-pinene co-treated with Ozone]] which results in decreased expression of TRIM25 mRNA (PMID 32699268)
- [Air Pollutants results in increased abundance of Ozone] which affects the expression of TRIM25 mRNA (PMID 35430440)
- [Air Pollutants results in increased abundance of Particulate Matter analog] which results in decreased expression of TRIM29 mRNA (PMID 38156290)
- [Air Pollutants results in increased abundance of Particulate Matter] which results in decreased expression of TRIM29 mRNA (PMID 38156290)
- [Smoke results in increased abundance of Air Pollutants] which results in increased expression of TRIM29 mRNA (PMID 38245732)
- [Air Pollutants results in increased abundance of Particulate Matter] which results in increased expression of TRIM31 mRNA (PMID 37586242)
- [Air Pollutants results in increased abundance of Particulate Matter] which results in increased expression of TRIM36 mRNA (PMID 38156290)
- [Air Pollutants results in increased abundance of [Acrolein co-treated with methacrylaldehyde co-treated with alpha-pinene co-treated with Ozone]] which results in decreased expression of and results in increased oxidation of TRIM39 mRNA (PMID 32699268)
- [Air Pollutants results in increased abundance of Ozone] which affects the expression of TRIM39 mRNA (PMID 35430440)
- [Air Pollutants results in increased abundance of Particulate Matter] which results in increased expression of TRIM39 mRNA (PMID 38156290)
- [Air Pollutants results in increased abundance of Ozone] which affects the expression of TRIM4 mRNA (PMID 35430440)
- [Air Pollutants results in increased abundance of Ozone] which affects the expression of TRIM41 mRNA (PMID 35430440)
- [Air Pollutants results in increased abundance of Particulate Matter] which results in increased expression of TRIM41 mRNA (PMID 37586242)
- [Air Pollutants results in increased abundance of Particulate Matter analog] which results in decreased expression of TRIM46 mRNA (PMID 38156290)
- [Air Pollutants results in increased abundance of Particulate Matter] which results in decreased expression of TRIM46 mRNA (PMID 38156290)
- [Air Pollutants results in increased abundance of [Acrolein co-treated with methacrylaldehyde co-treated with alpha-pinene co-treated with Ozone]] which results in increased oxidation of TRIM5 mRNA (PMID 32699268)
- [Air Pollutants results in increased abundance of Particulate Matter] which results in increased expression of TRIM54 mRNA (PMID 37586242)
- [Air Pollutants results in increased abundance of Particulate Matter] which results in increased expression of TRIM58 mRNA (PMID 38200189)
- [Air Pollutants results in increased abundance of Ozone] which affects the expression of TRIM59 mRNA (PMID 35430440)
- [Air Pollutants results in increased abundance of Particulate Matter] which results in decreased expression of TRIM59 mRNA (PMID 37586242)
- [Air Pollutants results in increased abundance of Particulate Matter analog] which results in decreased expression of TRIM6 mRNA (PMID 38156290)
- [Air Pollutants results in increased abundance of Particulate Matter] which results in decreased expression of TRIM6 mRNA (PMID 37586242, 38156290)
- [Air Pollutants results in increased abundance of Particulate Matter] which results in decreased expression of TRIM67-AS1 mRNA (PMID 38200189)
- [Air Pollutants results in increased abundance of Particulate Matter] which results in decreased expression of TRIM68 mRNA (PMID 37586242)
- [Air Pollutants results in increased abundance of Particulate Matter] which affects the methylation of and affects the expression of TRIM69 mRNA (PMID 33212358)
- [Smoke results in increased abundance of Air Pollutants] which results in decreased expression of TRIM69 mRNA (PMID 38245732)
- [Air Pollutants results in increased abundance of Particulate Matter] which results in decreased expression of TRIM7 mRNA (PMID 38156290)
- [Air Pollutants results in increased abundance of Ozone] which affects the expression of TRIM8 mRNA (PMID 35430440)
- [Air Pollutants results in increased abundance of Particulate Matter] which results in increased expression of TRIM8 mRNA (PMID 37586242)
- [Air Pollutants results in increased abundance of [Acrolein co-treated with methacrylaldehyde co-treated with alpha-pinene co-treated with Ozone]] which results in increased expression of and results in increased oxidation of TRIO mRNA (PMID 32699268)
- [Air Pollutants results in increased abundance of Particulate Matter] which affects the methylation of TRIO gene (PMID 29935799)
- [Air Pollutants results in increased abundance of Ozone] which affects the expression of TRIOBP mRNA (PMID 35430440)
- [Air Pollutants results in increased abundance of [Acrolein co-treated with methacrylaldehyde co-treated with alpha-pinene co-treated with Ozone]] which results in increased expression of TRIP13 mRNA (PMID 32699268)
- [Air Pollutants results in increased abundance of Particulate Matter] which results in decreased expression of TRIP13 mRNA (PMID 37586242)
- [Air Pollutants results in increased abundance of Particulate Matter] which results in decreased expression of TRIP4 mRNA (PMID 37586242)
- [[Coal results in increased abundance of Smoke] which results in increased abundance of Air Pollutants] which results in decreased expression of TRIP4 mRNA (PMID 26468118)
- [Air Pollutants results in increased abundance of Ozone] which affects the expression of TRIP6 mRNA (PMID 35430440)
- [Air Pollutants results in increased abundance of [Acrolein co-treated with methacrylaldehyde co-treated with alpha-pinene co-treated with Ozone]] which results in increased expression of TRIQK mRNA (PMID 32699268)
- [Air Pollutants results in increased abundance of Ozone] which affects the expression of TRIT1 mRNA (PMID 35430440)
- [Air Pollutants results in increased abundance of Particulate Matter] which results in decreased expression of TRK-CTT1-2 mRNA (PMID 38200189)
- [Air Pollutants results in increased abundance of Particulate Matter] which results in increased expression of TRMT1 mRNA (PMID 38156290)
- [Air Pollutants results in increased abundance of Nitrogen Dioxide] which results in increased methylation of TRMT10A (PMID 28843141)
- [Air Pollutants results in increased abundance of Particulate Matter] which results in decreased expression of TRMT10A mRNA (PMID 37586242)
- [Air Pollutants results in increased abundance of Particulate Matter] which results in decreased expression of TRMT10C mRNA (PMID 37586242)
- [Smoke results in increased abundance of Air Pollutants] which results in decreased expression of TRMT11 mRNA (PMID 38245732)
- [Air Pollutants results in increased abundance of Particulate Matter] which results in decreased expression of TRMT13 mRNA (PMID 37586242)
- [Air Pollutants results in increased abundance of Particulate Matter] which results in decreased expression of TRMT1L mRNA (PMID 37586242)
- [Air Pollutants results in increased abundance of [Acrolein co-treated with methacrylaldehyde co-treated with alpha-pinene co-treated with Ozone]] which results in increased oxidation of TRMT6 mRNA (PMID 32699268)
- [Air Pollutants results in increased abundance of Particulate Matter] which results in decreased expression of TRMT6 mRNA (PMID 37586242)
- [Air Pollutants results in increased abundance of Particulate Matter] which results in decreased expression of TRMT61B mRNA (PMID 37586242)
- [Air Pollutants results in increased abundance of [Acrolein co-treated with methacrylaldehyde co-treated with alpha-pinene co-treated with Ozone]] which results in decreased expression of TRMU mRNA (PMID 32699268)
- [Air Pollutants results in increased abundance of Particulate Matter] which results in increased expression of TRNAU1AP mRNA (PMID 35653832)
- [Air Pollutants results in increased abundance of Particulate Matter] which results in decreased expression of TRNC mRNA (PMID 38156290, 38200189)
- [Air Pollutants results in increased abundance of Particulate Matter] which results in decreased expression of TRND mRNA (PMID 38200189)
- [Air Pollutants results in increased abundance of Particulate Matter] which results in decreased expression of TRNE mRNA (PMID 38200189)
- [Air Pollutants results in increased abundance of Particulate Matter] which results in decreased expression of TRNF mRNA (PMID 38200189)
- [Air Pollutants results in increased abundance of Particulate Matter] which results in decreased expression of TRNG mRNA (PMID 38156290, 38200189)
- [Air Pollutants results in increased abundance of Particulate Matter] which results in decreased expression of TRNH mRNA (PMID 38156290)
- [Air Pollutants results in increased abundance of Particulate Matter] which results in decreased expression of TRNI mRNA (PMID 38200189)
- [Air Pollutants results in increased abundance of Particulate Matter] which results in decreased expression of TRNL1 mRNA (PMID 38156290, 38200189)
- [Air Pollutants results in increased abundance of Particulate Matter] which results in decreased expression of TRNL2 mRNA (PMID 38200189)
- [Air Pollutants results in increased abundance of Particulate Matter] which results in decreased expression of TRNM mRNA (PMID 38200189)
- [Air Pollutants results in increased abundance of Particulate Matter] which results in decreased expression of TRNP mRNA (PMID 38156290, 38200189)
- [Air Pollutants results in increased abundance of Particulate Matter] which results in decreased expression of TRNP1 mRNA (PMID 38156290)
- [Air Pollutants results in increased abundance of Particulate Matter] which results in decreased expression of TRNQ mRNA (PMID 38156290)
- [Air Pollutants results in increased abundance of Particulate Matter] which results in decreased expression of TRNR mRNA (PMID 38200189)
- [Air Pollutants results in increased abundance of Particulate Matter analog] which results in decreased expression of TRNS2 mRNA (PMID 38156290)
- [Air Pollutants results in increased abundance of Particulate Matter] which results in decreased expression of TRNS2 mRNA (PMID 38156290, 38200189)
- [Air Pollutants results in increased abundance of Particulate Matter] which results in decreased expression of TRNT mRNA (PMID 38156290, 38200189)
- [Smoke results in increased abundance of Air Pollutants] which results in decreased expression of TRNT mRNA (PMID 38245732)
- [Air Pollutants results in increased abundance of Ozone] which affects the expression of TRNT1 mRNA (PMID 35430440)
- [Air Pollutants results in increased abundance of Particulate Matter] which results in decreased expression of TRNT1 mRNA (PMID 37586242)
- [Air Pollutants results in increased abundance of Particulate Matter] which results in decreased expression of TRNV mRNA (PMID 38156290, 38200189)
- [Air Pollutants results in increased abundance of Particulate Matter] which results in decreased expression of TRNY mRNA (PMID 38200189)
- [Air Pollutants results in increased abundance of Particulate Matter] which results in decreased expression of TRPC1 mRNA (PMID 37586242)
- [Air Pollutants results in increased abundance of Ozone] which affects the expression of TRPC4AP mRNA (PMID 35430440)
- [Air Pollutants results in increased abundance of Ozone] which affects the expression of TRPM2 mRNA (PMID 35430440)
- [Air Pollutants results in increased abundance of Particulate Matter] which results in increased expression of TRPM2-AS mRNA (PMID 37586242)
- [Air Pollutants results in increased abundance of Particulate Matter] which results in increased expression of TRPM4 mRNA (PMID 38156290)
- [Air Pollutants results in increased abundance of [Acrolein co-treated with methacrylaldehyde co-treated with alpha-pinene co-treated with Ozone]] which results in increased oxidation of TRPM7 mRNA (PMID 32699268)
- [Smoke results in increased abundance of Air Pollutants] which results in decreased expression of TRPM7 mRNA (PMID 38245732)
- [Air Pollutants results in increased abundance of [Acrolein co-treated with methacrylaldehyde co-treated with alpha-pinene co-treated with Ozone]] which results in increased expression of TRPT1 mRNA (PMID 32699268)
- [Air Pollutants results in increased abundance of Particulate Matter] which results in decreased expression of TRP-TGG3-3 mRNA (PMID 38200189)
- [Air Pollutants results in increased abundance of Particulate Matter] which results in increased expression of TRPV4 mRNA (PMID 37586242)
- [Air Pollutants results in increased abundance of [Acrolein co-treated with methacrylaldehyde co-treated with alpha-pinene co-treated with Ozone]] which results in decreased expression of and results in increased oxidation of TRRAP mRNA (PMID 32699268)
- [Air Pollutants results in increased abundance of Particulate Matter] which results in decreased expression of TRR-TCG2-1 mRNA (PMID 38200189)
